Cofactor biosynthesis: steps and enzymes across species

Class: Cofactor biosynthesis. Curated in 13 organisms.

Members:
- Iron-guanylylpyridinol cofactor biosynthesis protein HcgF (EC 2.3.1.-), 11 proteins: guanylylpyridinol-AMP + L-cysteinyl-[protein] = S-guanylylpyridinol-L-cysteinyl-[protein] + AMP + H(+)
- Iron-guanylylpyridinol cofactor synthase, 3 proteins
- 6-carboxymethyl-5-methyl-4-hydroxy-2-pyridinol synthase, 2 proteins
- Pyridinol guanylyltransferase HcgB (EC 2.7.7.109), 2 proteins: 6-carboxymethyl-3,5-dimethyl-4-hydroxypyridin-2-ol + GTP + H(+) = guanylylpyridinol + diphosphate
- 6-carboxymethyl-5-methyl-4-hydroxypyridin-2-ol 3-C-methyltransferase HcgC (EC 2.1.1.400), 2 proteins: 6-carboxymethyl-5-methyl-4-hydroxypyridin-2-ol + S-adenosyl-L-methionine = 6-carboxymethyl-3,5-dimethyl-4-hydroxypyridin-2-ol + S-adenosyl-L-homocysteine + H(+)
- Guanylylpyridinol adenylase HcgE (EC 2.7.7.110), 2 proteins: guanylylpyridinol + ATP + H(+) = guanylylpyridinol-AMP + diphosphate
- L-serine phosphate decarboxylase (EC 4.1.1.-), 1 protein: O-phospho-L-serine + H(+) = phosphoethanolamine + CO2
